Target: FHOD1
Organism: Homo sapiens
Identifier: Q9Y613
Protein name: FH1/FH2 domain-containing protein 1

Regulation collected from pathway and interaction resources:
RAC1 (Ras-related C3 botulinum toxin substrate 1) inhibits FHOD1 [BioGRID, HINT, HPRD, SPIKE, Wang; PMID 18786395, 11590143, 15642356, 15051728]
PRKG1 (cGMP-dependent protein kinase 1) activates FHOD1 [HPRD, PhosphoPoint, PhosphoSite, SIGNOR, iPTMnet, phosphoELM; PMID 15051728, 21106951]
ROCK1 (Rho-associated protein kinase 1) activates FHOD1 [HPRD, PhosphoSite, SIGNOR, iPTMnet, phosphoELM; PMID 18239683, 21106951]
MAPK3 (Mitogen-activated protein kinase 3) acts on FHOD1 [PhosphoSite; PMID 31794718]
SRC (Proto-oncogene tyrosine-protein kinase Src) activates FHOD1 [PhosphoSite, REACH, SIGNOR, Sparser, iPTMnet; PMID 24331927]
Signalling regulators without a cited paper, each activates FHOD1: CASP3 [Wang]; ROCK2 [KEGG-MEDICUS]
Signalling regulators without a cited paper, each acts on FHOD1: MAPK1 [PhosphoSite]
E2F4 (Transcription factor E2F4) regulates transcription of FHOD1 [ARACNe-GTEx, HTRIdb, PAZAR, ReMap, DoRothEA confidence B; PMID 17531812]
Phosphorylation at Tyr99 by SRC [PhosphoSite, REACH, SIGNOR, Sparser; PMID 24331927]
Phosphorylation at Ser498 by MAPK3 [PhosphoSite]; MAPK1 [PhosphoSite]
Phosphorylation at Ser1131 by PRKG1 [HPRD, KEA, PhosphoSite, SIGNOR, phosphoELM; PMID 15051728, 21106951]; ROCK1 [HPRD, PhosphoSite, SIGNOR, phosphoELM; PMID 18239683]
Phosphorylation at Ser1137 by ROCK1 [PhosphoSite, SIGNOR; PMID 18239683]
Phosphorylation at Thr1141 by ROCK1 [PhosphoSite, SIGNOR; PMID 18239683]
Binding partners, no direction known: ACTA1 [HINT, HPRD; PMID 12665555, 14576350]; APC [SPIKE; PMID 20936779]; EXOSC8 [HPRD, SPIKE; PMID 15231747, 17145710]; FHOD1 [DIP, DOMINO, HINT, HPRD, IntAct, Lit-BM-17; PMID 18786395, 15642356, 11590143, 14576350, 18239683, 33472039]; RANBP2 [SPIKE; PMID 20936779]; RNF5 [HPRD, SPIKE; PMID 14667819, 17145710]; YWHAZ [SPIKE; PMID 20936779]; ZMYND8 [HPRD, SPIKE; PMID 15095401, 16713569]

Intercellular roles and location: intracellular, transmembrane